Meta-analysis of miRNA expression profiles for prostate cancer recurrence following radical prostatectomy
Meta-analysis of miRNA expression profiles for prostate cancer recurrence following radical prostatectomy. Elnaz Pashaei, et al. PLoS One. 2017;12(6):e0179543. PMC5484492, F5

This analysis revealed that TCF3, MYC, MAX, CYP26A1 and SREBF1 are significantly interacting with candidate miRNA genes.

Text mining of the figure suggests these Homo sapiens genes: PBX1, CUX1, PARVA, RICTOR, FOXA1, LIMS1, MIR133A2, PTPN1, FOXO1, SYK, MIR324, STAT3, INSR, RS1, MIR760, MS4A2, MYC, FLT4, MIR199A1, MIR199A2, RET, HRAS, IGHE, LAMB1, MIR125A, FCER1A
